Organisms with evidence: Clostridium acetobutylicum ATCC 824, Clostridium kluyveri, Escherichia coli K-12 substr. MG1655, Pelobacter acetylenicus
Source: MetaCyc

Reactions in order:
1. ethanol + NAD+ <=> acetaldehyde + NADH + H+ (EC 1.1.1.1)
   enzyme: alcohol dehydrogenase, gene not recorded
   enzyme: alcohol dehydrogenase [Clostridium acetobutylicum], encoded by adhE (CA_P0162)
   enzyme: ethanol dehydrogenase [Corynebacterium glutamicum], encoded by fadH (Q8NTI8); activated by Zn2+; inhibited by EDTA
   enzyme: alcohol dehydrogenase [Saccharomyces cerevisiae], encoded by ADH5 (YBR145W)
   enzyme: alcohol dehydrogenase [Zea mays], encoded by ADH1 (P00333)
   enzyme: alcohol dehydrogenase [Chlamydomonas reinhardtii], encoded by ADH1 (A8JI07); located in chloroplast
   enzyme: ethanol dehydrogenase [Saccharomyces cerevisiae], encoded by ADH1 (YOL086C), ADH3 (YMR083W), ADH2 (YMR303C)
   enzyme: ethanol:NAD+ oxidoreductase [Homo sapiens], encoded by ADH1B (P00325); inhibited by N-isopropylformamide, a sulfoxide, 4-methylpyrazole
   enzyme: ethanol dehydrogenase, gene not recorded
   enzyme: ethanol dehydrogenase [Ralstonia eutropha], encoded by furX (Q46UZ9)
   enzyme: NAD-dependent alcohol dehydrogenase [Streptococcus mutans], encoded by adhE (P72480)
   enzyme: ethanol dehydrogenase [Escherichia coli], encoded by adhE (b1241); cofactors: Fe2+; activated by 3-pyridinecarboxaldehyde adenine dinucleotide, NAD+, a thiol; inhibited by AMP, ADP-D-ribose, AMP (competitive), guaiacol, benzaldehyde (competitive); located in cytosol
   enzyme: alcohol dehydrogenase [Solanum tuberosum], encoded by ADH1 (P14673)
   enzyme: ethanol dehydrogenase [Escherichia coli], encoded by adhP (b1478); inhibited by 4-methylpyrazole (noncompetitive), pyrazole (noncompetitive); located in cytosol
   enzyme: alcohol dehydrogenase, gene not recorded; inhibited by pyrazole
   enzyme: alcohol dehydrogenase [Pisum sativum], encoded by adh (P12886)
   enzyme: alcohol dehydrogenase [Nicotiana tabacum], encoded by ADH2 (Q6IVK8)
   enzyme: alcohol dehydrogenase [Salmonella enterica], encoded by eutG
2. acetaldehyde + coenzyme A + NAD+ <=> acetyl-CoA + NADH + H+ (EC 1.2.1.10)
   enzyme: acylating aldehyde dehydrogenase [Pseudomonas putida], encoded by todI (Q51949)
   enzyme: acetaldehyde dehydrogenase [Clostridium acetobutylicum], encoded by adhE (CA_P0162)
   enzyme: acetaldehyde dehydrogenase [Escherichia coli], encoded by adhE (b1241); cofactors: Fe2+; activated by a thiol, 3-pyridinecarboxaldehyde adenine dinucleotide, NAD+; inhibited by AMP (competitive), guaiacol, ADP-D-ribose, benzaldehyde (competitive), AMP; located in cytosol
   enzyme: acetaldehyde dehydrogenase (acetylating) [Salmonella enterica], encoded by eutE (STM2463)
   enzyme: acetaldehyde dehydrogenase (acetylating) [Escherichia coli], encoded by mhpF (b0351); inhibited by acetaldehyde (competitive); located in cytosol
   enzyme: acetaldehyde dehydrogenase [Chlamydomonas reinhardtii], encoded by ADH1 (A8JI07); located in chloroplast
   enzyme: acetaldehyde dehydrogenase [Escherichia coli], encoded by eutE (b2455); located in cytosol
   enzyme: acetaldehyde dehydrogenase, gene not recorded
   enzyme: aldehyde dehydrogenase, gene not recorded
   enzyme: acetaldehyde dehydrogenase (acylating) [Pseudomonas sp. CF600], encoded by dmpF (Q52060)
   enzyme: acetaldehyde dehydrogenase (acetylating) [Bilophila wadsworthia], encoded by adhE (HMPREF0179_00640)
   enzyme: acetaldehyde dehydrogenase [Pseudomonas putida], encoded by cmtH

Genes (16): adhE, fadH, ADH5, ADH1, ADH1B, ADH3, furX, adhP, adh, ADH2, eutG, todI, eutE, mhpF, dmpF, cmtH

This is the pathway ethanol degradation I

Identifier: ETOH-ACETYLCOA-ANA-PWY
Synonyms: acetyl-CoA biosynthesis (from alcohol)
Pathway class: Ethanol Degradation
Part of: mixed acid fermentation; superpathway of Clostridium acetobutylicum solventogenic fermentation; superpathway of Clostridium acetobutylicum acidogenic and solventogenic fermentation
Expected taxonomic range: Bacteria
Key reactions: acetaldehyde dehydrogenase
References: PMID 19698713, 8763968, 15821883, 4513107, 6345511, 1744060, 6998946, 2698228, 9286999, 11131810, 21832992, 19054114, 12499363, 8631713, 12783863, 9098055, 23237860, 8226639, 11790753

Summary:
Although Escherichia coli encodes the enzymes constituting this pathway by which ethanol can be degraded to acetyl-CoA and thereby enter central metabolism, in wild type ethanol is not metabolized at a sufficient rate to support growth. Certain mutant strains, however, with altered patterns of gene expression can grow on ethanol as source of carbon and energy.
